Regulator: ZNF589 (zinc finger protein 589)
Species: Homo sapiens
Database: CollecTRI2
Regulator class: DNA-binding transcription factor
Content: signed links from curated resources and from text mining of abstracts (ExTRI2); counts in brackets are statements of an increase or a decrease

Targets with no sign in the literature, given a positive sign by the database's default rules (1):
- FLT3 (fms related receptor tyrosine kinase 3): ExTRI2; PMID 10029171
